Signaling Pathway for Butanol Production in Clostridium beijerinckii NRRL B-598 (SBML model, repository cristian11fg/cellcollective-boolean-reduction)

Publication: PMID 29843608, PMID 30718562

Compartments: extracellular; cytosol

Species
- phosphorylation: symbol S_18; in extracellular; fixed
- NADH: symbol S_19; in extracellular; fixed
- aad: symbol S_25; in extracellular; fixed. A gene coding for an aldehyde/alcohol dehydrogenase in C. acetobutylicum! (in C. beijerinckii is missing -> activates ethanol production?) see Molecular characterization of an aldehyde/alcohol dehydrogenase gene from Clostridium acetobutylicum ATCC 824: https://www.ncbi.nlm.nih.gov/pmc/articles/PMC205125/
- PTS: symbol S_32; in extracellular; fixed. PTS converts carbohydrates into phosphoesters; containing genes: ptsI, ptsH, hprK, manIIAB, manIIC (X276_23240, X276_02985), manIID (X276_23235, X276_02990), manIIB, manIIA
- glucose: symbol S_36; in extracellular; fixed
- NAD(P)H: symbol S_52; in extracellular; fixed
- spoIIE: symbol S_56; in extracellular; fixed
- sigA: symbol S_61; in extracellular; fixed. σ factor; family sigma 70; GenBank locus tag in reference sequence NZ_CP011966.2: X276_22455
- fba: symbol S_1; in cytosol; initial 0; levels 0-1; fixed. fructose bisphosphate aldolase; X276_17335 and X276_11155; KEGG: Cbei_1903
- adc: symbol S_2; in cytosol; initial 0; levels 0-1. acetoacetate decarboxylase; part of the sol operon; KEGG: Cbei_3835
- spoIIAB+p: symbol S_3; in cytosol; initial 0; levels 0-1
- ptb: symbol S_4; in cytosol; initial 0; levels 0-1. phosphate butyryltransferase; GenBank locus tag in reference sequence NZ_CP011966.2: X276_25645; Cbei_4899
- acetoacetyl-CoA: symbol S_5; in cytosol; initial 0; levels 0-1
- sigK: symbol S_6; in cytosol; initial 0; levels 0-1. GenBank locus tag in reference sequence NZ_CP011966.2: X276_20950
- butyryl-p: symbol S_7; in cytosol; initial 0; levels 0-1. Butyryl phosphate
- lactic acid: symbol S_8; in cytosol; initial 0; levels 0-1
- pfo: symbol S_9; in cytosol; initial 0; levels 0-1
- pta: symbol S_10; in cytosol; initial 0; levels 0-1. Phosphate acetyltransferase; X276_20710; Cbei_1164
- butyrate: symbol S_11; in cytosol; initial 0; levels 0-1. n-butanoate https://biocyc.org/META/NEW-IMAGE?type=PATHWAY&object=PWY-6594
- pfk: symbol S_12; in cytosol; initial 0; levels 0-1; fixed. 6-phosphofructokinase; X276_01370
- butyric acid: symbol S_13; in cytosol; initial 0; levels 0-1
- acetic acid: symbol S_14; in cytosol; initial 0; levels 0-1
- spoIIAA: symbol S_15; in cytosol; initial 0; levels 0-1. GenBank locus tag in reference sequence NZ_CP011966.2: X276_22660 spoIIAA is dephophorylated by SPOIIAB -> unfunction; spoIIE phosphorylates spoIIAA and spoIIAA inactivated spoIIAB
- spo0A+p: symbol S_16; in cytosol; initial 0; levels 0-1. phosphorylated sporulation stage 0 transcription factor.
- sigH: symbol S_17; in cytosol; initial 0; levels 0-1
- sigG: symbol S_20; in cytosol; initial 0; levels 0-1. GenBank locus tag in reference sequence NZ_CP011966.2: X276_20920
- ctfB: symbol S_21; in cytosol; initial 0; levels 0-1. scoB; CoA transferase subunit B; part of the sol operon; K01029; KEGG: Cbei_3834, Cbei_2653
- AbrB: symbol S_22; in cytosol; initial 0; levels 0-1. GenBank locus tag in reference sequence NZ_CP011966.2: X276_01205
- pyk: symbol S_23; in cytosol; initial 0; levels 0-1. pyruvate kinase; X276_01375
- buk1: symbol S_24; in cytosol; initial 0; levels 0-1. Butyrate (acid) producer. GenBank locus tag in reference sequence NZ_CP011966.2: X276_RS01200; KEGG: Cbei_0204, Cbei_4006, Cbei_4609
- lactate: symbol S_26; in cytosol; initial 0; levels 0-1. Lactate production occurs only when ferredoxin and hydrogenase level is reduced
- spoIIAA+p: symbol S_27; in cytosol; initial 0; levels 0-1. phosphorylaion spoIIA by spoIIAB
- acetone: symbol S_28; in cytosol; initial 0; levels 0-1
- butanol: symbol S_29; in cytosol; initial 0; levels 0-1
- adhA: symbol S_30; in cytosol; initial 0; levels 0-1. alcohol dehydrogenase A; KEGG: Cbei_2181
- EtfAB: symbol S_31; in cytosol; initial 0; levels 0-1. electron-transferring flavoprotein complex
- glucose + PTS: symbol S_33; in cytosol; initial 0; levels 0-1
- acetate: symbol S_34; in cytosol; initial 0; levels 0-1. https://biocyc.org/META/NEW-IMAGE?type=PATHWAY&object=PWY-6594
- butyryl-CoA: symbol S_35; in cytosol; initial 0; levels 0-1. butanoyl-CoA
- pyruvate: symbol S_37; in cytosol; initial 0; levels 0-1. Pyruvate is the product of glucose. Solvents (ABE) inhibit glucose uptake (due to the restriction of CellCollective inhibition of pyruvate instead of glucose)
- ald: symbol S_38; in cytosol; initial 0; levels 0-1. aldehyde dehydrogenase, butanol (solvent) producer; part of the sol operon. GenBank locus tag in reference sequence NZ_CP011966.2: X276_RS20360; KEGG: Cbei_3832; key enzyme in the formation of butyraldehyde from butyryl-CoA; corresponding to adhE1 in C. acetobutylicum
- hbd: symbol S_39; in cytosol; initial 0; levels 0-1. 3-hydroxybutyryl-CoA dehydrogenase; K00074; KEGG: Cbei_0325
- acetaldehyde: symbol S_40; in cytosol; initial 0; levels 0-1
- spoIIAB: symbol S_41; in cytosol; initial 0; levels 0-1. anti-sigma F factor; Cbei_0813; GenBank locus tag in reference sequence NZ_CP011966.2: X276_22655
- ctfA: symbol S_42; in cytosol; initial 0; levels 0-1. CoA transferase subunit A; part of the sol operon; KEGG: Cbei_3833, Cbei_2654
- gap-pgk-tpi-pgm- X276_23705-eno: symbol S_43; in cytosol; initial 0; levels 0-1; fixed. Genes for the enzymes involved in the subsequent C-3 part of glycolysis
- thlA: symbol S_44; in cytosol; initial 0; levels 0-1. thiolase, acetyl-CoA acetyltransferase; K00626; KEGG: Cbei_0411
- bdhAB: symbol S_45; in cytosol; initial 0; levels 0-1. butanol dehydrogenase; K00100 Source: https://www.genome.jp/kegg-bin/show_pathway?org_name=cbe&mapno=00650&mapscale=1.0&show_description=hide
- Rnf: symbol S_46; in cytosol; initial 0; levels 0-1; fixed. complex of genes: X276_14415, 14410, 14405, 14400, 14395, 14390, 14385
- sigF: symbol S_47; in cytosol; initial 0; levels 0-1. sporulation sigma factor SigF; GenBank locus tag in reference sequence NZ_CP011966.2: X276_22650
- acetyl-p: symbol S_48; in cytosol; initial 0; levels 0-1
- bcd: symbol S_49; in cytosol; initial 0; levels 0-1. butyryl-CoA dehydrogenase; K00248 ; KEGG: Cbei_0322
- spo0A: symbol S_50; in cytosol; initial 0; levels 0-1. sporulation stage 0 transcription factor. GenBank locus tag in reference sequence NZ_CP011966.2: X276_RS08400
- crotonoyl-CoA: symbol S_51; in cytosol; initial 0; levels 0-1
- acetyl-CoA: symbol S_53; in cytosol; initial 0; levels 0-1
- ack: symbol S_54; in cytosol; initial 0; levels 0-1. acetate kinase; X276_20705; Cbei_1165
- sporulation: symbol S_55; in cytosol; initial 0; levels 0-1
- adhB: symbol S_57; in cytosol; initial 0; levels 0-1. alcohol dehydrogenase B; KEGG: Cbei_1722
- acetoacetate: symbol S_58; in cytosol; initial 0; levels 0-1
- cell membrane: symbol S_59; in cytosol; initial 0; levels 0-1. It seemed that butanol could disrupt fluidity and function of the cell membrane. Destroyed cell membrane causes cell death
- sigE: symbol S_60; in cytosol; initial 0; levels 0-1. sporulation sigma factor SigE
- crt: symbol S_62; in cytosol; initial 0; levels 0-1. enoyl-CoA hydratase; K01715; KEGG: Cbei_0322
- 3-hydroxybutyryl-CoA: symbol S_63; in cytosol; initial 0; levels 0-1
- pgi: symbol S_64; in cytosol; initial 0; levels 0-1; fixed. Gene encodes a member of the glucose phosphate isomerase protein family. X276_25070
- butanal: symbol S_65; in cytosol; initial 0; levels 0-1. Butyralaldehyde
- ethanol: symbol S_66; in cytosol; initial 0; levels 0-1

Logical rules
- adc: level 1 if S_16 = 1; otherwise 0
   inputs: spo0A+p (activates)
- spoIIAB+p: level 1 if S_41 = 1 and S_18 = 1 or S_18 = 1 and S_41 = 1; otherwise 0
   inputs: spoIIAB (activates), phosphorylation (activates)
- ptb: level 1 if not (S_55 = 1 or S_16 = 1); otherwise 0
   inputs: sporulation (inhibits), spo0A+p (inhibits)
- acetoacetyl-CoA: level 1 if S_21 = 1 or S_53 = 1 or S_44 = 1 or S_39 = 1; otherwise 0
   inputs: acetyl-CoA (activates), ctfB (activates), hbd (activates), thlA (activates)
- sigK: level 1 if S_20 = 1; otherwise 0
   inputs: sigG (activates)
- butyryl-p: level 1 if S_35 = 1; otherwise 0
   inputs: butyryl-CoA (activates)
- lactic acid: level 1 if S_26 = 1 and not (S_55 = 1); otherwise 0
   inputs: sporulation (inhibits), lactate (activates)
- pfo: level 1 if S_46 = 1; otherwise 0
   inputs: EtfAB (inhibits), Rnf (activates)
- pta: level 1 if not (S_55 = 1 or S_16 = 1); otherwise 0
   inputs: sporulation (inhibits), spo0A+p (inhibits)
- butyrate: level 1 if S_24 = 1 and not (S_11 = 1) or S_4 = 1 and not (S_11 = 1) or S_33 = 1 and not (S_11 = 1); otherwise 0
   inputs: buk1 (activates), glucose + PTS (activates), butyrate (inhibits), ptb (activates)
- butyric acid: level 1 if S_7 = 1 and S_11 = 1 and not (S_55 = 1); otherwise 0
   inputs: butyryl-p (activates), sporulation (inhibits), butyrate (activates)
- acetic acid: level 1 if S_48 = 1 and S_34 = 1 and not (S_55 = 1); otherwise 0
   inputs: sporulation (inhibits), acetyl-p (activates), acetate (activates)
- spoIIAA: level 1 if S_16 = 1 and S_17 = 1 or S_56 = 1; otherwise 0
   inputs: spo0A+p (activates), sigH (activates), spoIIE (activates)
- spo0A+p: level 1 if S_18 = 1 and S_50 = 1 and not (S_55 = 1) or S_61 = 1 and S_50 = 1 and S_18 = 1 and not (S_55 = 1) or S_50 = 1 and S_18 = 1 and not (S_55 = 1); otherwise 0
   inputs: spo0A (activates), phosphorylation (activates), sporulation (inhibits), sigA (activates)
- sigH: level 1 if S_61 = 1; otherwise 0
   inputs: AbrB (inhibits), sigA (activates)
- sigG: level 1 if S_60 = 1; otherwise 0
   inputs: sigE (activates)
- ctfB: level 1 if S_16 = 1; otherwise 0
   inputs: spo0A+p (activates)
- AbrB: level 1 if not (S_16 = 1); otherwise 0
   inputs: spo0A+p (inhibits)
- pyk: level 1 if S_12 = 1; otherwise 0
   inputs: pfk (activates)
- buk1: level 1 if not (S_55 = 1 or S_16 = 1); otherwise 0
   inputs: sporulation (inhibits), spo0A+p (inhibits)
- lactate: level 1 if S_37 = 1 and not (S_9 = 1); otherwise 0
   inputs: pfo (inhibits), pyruvate (activates)
- spoIIAA+p: level 1 if S_41 = 1 and S_15 = 1; otherwise 0
   inputs: spoIIAB (activates), spoIIAA (activates)
- acetone: level 1 if S_2 = 1 and not (S_55 = 1) or S_58 = 1 and not (S_55 = 1); otherwise 0
   inputs: sporulation (inhibits), adc (activates), acetoacetate (activates)
- butanol: level 1 if S_52 = 1 and not (S_55 = 1) or S_57 = 1 and not (S_55 = 1) or S_30 = 1 and not (S_55 = 1) or S_45 = 1 and not (S_55 = 1) or S_65 = 1 and not (S_55 = 1); otherwise 0
   inputs: NAD(P)H (activates), sporulation (inhibits), butanal (activates), bdhAB (activates), adhB (activates), adhA (activates)
- adhA: level 1 if S_16 = 1; otherwise 0
   inputs: spo0A+p (activates)
- EtfAB: level 1 if S_19 = 1; otherwise 0
   inputs: NADH (activates)
- glucose + PTS: level 1 if S_32 = 1 and S_36 = 1 and S_59 = 1 and not (S_55 = 1 and not (S_59 = 1)) or S_36 = 1 and S_32 = 1 and S_59 = 1 and not (S_55 = 1 and not (S_59 = 1)); otherwise 0
   inputs: glucose (activates), sporulation (inhibits), PTS (activates), cell membrane (dual effect)
- acetate: level 1 if S_33 = 1 and S_28 = 1 or S_54 = 1 or S_10 = 1 and S_28 = 1; otherwise 0
   inputs: pta (activates), acetone (activates), glucose + PTS (activates), ack (activates)
- butyryl-CoA: level 1 if S_49 = 1 or S_38 = 1 or S_31 = 1 or S_51 = 1 or S_11 = 1 and S_5 = 1; otherwise 0
   inputs: crotonoyl-CoA (activates), EtfAB (activates), acetoacetyl-CoA (activates), ald (activates), bcd (activates), butyrate (activates)
- pyruvate: level 1 if S_23 = 1 or S_33 = 1 or S_1 = 1 or S_43 = 1 or S_64 = 1; otherwise 0
   inputs: pyk (activates), gap-pgk-tpi-pgm- X276_23705-eno (activates), glucose + PTS (activates), fba (activates), pgi (activates)
- ald: level 1 if S_16 = 1 or S_6 = 1; otherwise 0
   inputs: spo0A+p (activates), sigK (activates)
- hbd: level 1 if not (S_55 = 1 or S_16 = 1); otherwise 0
   inputs: sporulation (inhibits), spo0A+p (inhibits)
- acetaldehyde: level 1 if S_53 = 1 or S_38 = 1; otherwise 0
   inputs: acetyl-CoA (activates), ald (activates)
- spoIIAB: level 1 if S_16 = 1 and S_17 = 1 and not (S_15 = 1 and S_56 = 1); otherwise 0
   inputs: spoIIAA (inhibits), spo0A+p (activates), sigH (activates), spoIIE (activates)
- ctfA: level 1 if S_16 = 1; otherwise 0
   inputs: spo0A+p (activates)
- thlA: level 1 if S_16 = 1; otherwise 0
   inputs: spo0A+p (activates), butyryl-CoA (inhibits)
- bdhAB: level 1 if S_16 = 1; otherwise 0
   inputs: spo0A+p (activates)
- sigF: level 1 if S_17 = 1 and not (S_41 = 1 and not (S_56 = 1)) or S_56 = 1 and not (S_41 = 1 and not (S_56 = 1)); otherwise 0
   inputs: spoIIAB (inhibits), sigH (activates), spoIIE (dual effect)
- acetyl-p: level 1 if S_53 = 1; otherwise 0
   inputs: acetyl-CoA (activates)
- bcd: level 1 if not (S_55 = 1 or S_16 = 1); otherwise 0
   inputs: sporulation (inhibits), spo0A+p (inhibits)
- spo0A: level 1 if S_6 = 1 or S_16 = 1; otherwise 0
   inputs: spo0A+p (activates), sigK (activates)
- crotonoyl-CoA: level 1 if S_9 = 1 or S_63 = 1 or S_62 = 1; otherwise 0
   inputs: pfo (activates), crt (activates), 3-hydroxybutyryl-CoA (activates)
- acetyl-CoA: level 1 if S_44 = 1 or S_37 = 1 or S_34 = 1 and S_5 = 1 or S_9 = 1; otherwise 0
   inputs: pfo (activates), pyruvate (activates), acetoacetyl-CoA (activates), acetate (activates), thlA (activates)
- ack: level 1 if not (S_55 = 1 or S_16 = 1); otherwise 0
   inputs: spo0A+p (inhibits), sporulation (inhibits)
- sporulation: level 1 if S_20 = 1 and not (S_59 = 1) and S_61 = 1 or S_16 = 1 and not (S_59 = 1) or S_60 = 1 and S_61 = 1 and not (S_59 = 1) or S_17 = 1 and not (S_59 = 1) or S_6 = 1 and not (S_59 = 1) and S_61 = 1; otherwise 0
   inputs: spo0A+p (activates), sigA (activates), sigE (activates), sigG (activates), sigH (activates), cell membrane (inhibits), sigK (activates)
- adhB: level 1 if S_16 = 1; otherwise 0
   inputs: spo0A+p (activates)
- acetoacetate: level 1 if S_21 = 1 or S_42 = 1 or S_5 = 1; otherwise 0
   inputs: ctfA (activates), ctfB (activates), acetoacetyl-CoA (activates)
- cell membrane: level 1 if S_36 = 1 and not (S_29 = 1 or S_66 = 1 or S_28 = 1) or S_11 = 1 and not (S_66 = 1 or S_28 = 1); otherwise 0
   inputs: glucose (activates), butanol (inhibits), acetone (inhibits), ethanol (inhibits), butyrate (activates)
- sigE: level 1 if S_47 = 1 or S_16 = 1; otherwise 0
   inputs: spo0A+p (activates), sigF (activates)
- crt: level 1 if not (S_55 = 1 or S_16 = 1); otherwise 0
   inputs: sporulation (inhibits), spo0A+p (inhibits)
- 3-hydroxybutyryl-CoA: level 1 if S_39 = 1 or S_5 = 1 or S_62 = 1; otherwise 0
   inputs: crt (activates), hbd (activates), acetoacetyl-CoA (activates)
- butanal: level 1 if S_38 = 1 or S_35 = 1 or S_45 = 1; otherwise 0
   inputs: bdhAB (activates), ald (activates), butyryl-CoA (activates)
- ethanol: level 1 if S_40 = 1 and S_25 = 1 and not (S_55 = 1) or S_30 = 1 and S_25 = 1 and not (S_55 = 1) or S_57 = 1 and S_25 = 1 and not (S_55 = 1); otherwise 0
   inputs: sporulation (inhibits), aad (activates), acetaldehyde (activates), adhB (activates), adhA (activates)